Thiosulfate sulfurtransferase/rhodanese-like domain-containing protein 1 (gene TSTD1, UniProt Q8NFU3, HMDBP09168, locus 1q23.3)

Organism: Homo sapiens
Type: enzyme
EC: 2.8.1.3
Location: Cytoplasm; perinuclear region
General function: Inorganic ion transport and metabolism
Specific function: Possible role in tumorgenesis
Domains: Rhodanese (PF00581)

Associated metabolites
Thiosulfate; Cyanide; Sulfite; Thiocyanate

References
PMID 15489334, PMID 16710414, PMID 12665801, PMID 12817473